COL25A1: pathway-derived functional interactions
Reactome functional interaction network. Organism: Homo sapiens.

COL25A1 is acted on by [catalysis] CRTAP, FURIN, P3H1, PPIB.
COL25A1 is functionally linked, without direction, to [same complex, shared input] SERPINH1.